A drug

Properties:
* Formula: C55H60FN9O13
* Exact mass: 1073.4295
* Mol weight: 1074.11

Efficacy:
* Antineoplastic, Topoisomerase I inhibitor

Targets:
* TOP1

Class:
* Antineoplastic
* DG01529  Topoisomerase inhibitor
* DG01526  Topoisomerase I inhibitor

The drug described above: Pamirtecan (USAN)
KEGG drug D12977

Classification:
* Drug groups > Antineoplastic > DG01529  Topoisomerase inhibitor > DG01526  Topoisomerase I inhibitor
* Target-based classification of drugs > Enzymes > Isomerases (EC5) > DNA topoisomerase > TOP1

Cross-references:
* CAS: 2766213-96-9
* PubChem: 504099493
